Glycolysis / Gluconeogenesis in an organism that the file does not name
Subsystem of OptFlux repository model iCyp752, a genome-scale metabolic model of an organism that the file does not name. It holds 18 reactions and 20 genes.
The model file names no subsystems; reactions are grouped by the subsystem or pathway that their identifiers have in BiGG, VMH, KEGG or MetaCyc, so a group may be only a fragment of its pathway.

1. phosphofructokinase, EC 2.7.1.11
   ATP + D-fructose-6-phosphate -> H+ + ADP + D-fructose-1,6-bisphosphate  (cytosol)
   Genes: PCC8801_0191 or PCC8801_3930

2. 2-Phospho-D-glycerate hydro-lyase, EC 4.2.1.11
   2-Phospho-D-glycerate <-> H2O + Phosphoenolpyruvate  (cytosol)
   Genes: PCC8801_1687

3. ATP:pyruvate O2-phosphotransferase, EC 2.7.1.40
   H+ + ADP + Phosphoenolpyruvate -> Pyruvate + ATP  (cytosol)
   Genes: PCC8801_2254 or PCC8801_2582

4. pyruvate:thiamin diphosphate acetaldehydetransferase, EC 1.2.4.1
   CO2 + 2-Hydroxyethyl-ThPP <-> Pyruvate + H+ + TPP  (cytosol)
   Genes: PCC8801_4151 and PCC8801_2883

5. Ethanol:NADP+ oxidoreductase, EC 1.1.1.2
   NADP + Ethanol <-> H+ + NADPH + Acetaldehyde  (cytosol)
   Genes: PCC8801_3587

6. Acetaldehyde:NAD+ oxidoreductase, EC 1.2.1.3
   H2O + NAD + Acetaldehyde -> NADH + 2 H+ + Acetate  (cytosol)
   Genes: PCC8801_1527

7. Acetate:CoA ligase (AMP-forming), EC 6.2.1.1
   ATP + Acetate + CoA -> PPi + AMP + Acetyl-CoA  (cytosol)
   Genes: PCC8801_3513

8. acetyl-CoA:enzyme N6-(dihydrolipoyl)lysine S-acetyltransferase, EC 2.3.1.12
   Acetyl-CoA + Dihydrolipoamide <-> CoA + S-Acetyldihydrolipoamide  (cytosol)
   Genes: PCC8801_1231

9. Acetaldehyde:NADP+ oxidoreductase, EC 1.2.1.4
   H2O + NADP + Acetaldehyde -> 2 H+ + NADPH + Acetate  (cytosol)
   Genes: PCC8801_1527

10. 2-Phospho-D-glycerate 2,3-phosphomutase, EC 5.4.2.1
   2-Phospho-D-glycerate <-> 3-Phosphoglycerate  (cytosol)
   Genes: PCC8801_2264 or PCC8801_2516

11. ATP:3-phospho-D-glycerate 1-phosphotransferase, EC 2.7.2.3
   ATP + 3-Phosphoglycerate <-> ADP + 1,3-Bisphospho-D-glycerate  (cytosol)
   Genes: PCC8801_4355

12. D-Glyceraldehyde-3-phosphate:NAD+ oxidoreductase(phosphorylating), EC 1.2.1.12
   NADH + H+ + 1,3-Bisphospho-D-glycerate -> NAD + Phosphate + Glyceraldehyde3-phosphate  (cytosol)
   Genes: PCC8801_1679

13. D-Glyceraldehyde-3-phosphate ketol-isomerase, EC 5.3.1.1
   Glyceraldehyde3-phosphate <-> Glycerone-phosphate  (cytosol)
   Genes: PCC8801_3615

14. D-Glyceraldehyde-3-phosphate:NADP+ oxidoreductase(phosphorylating), EC 1.2.1.13
   H+ + NADPH + 1,3-Bisphospho-D-glycerate -> Phosphate + NADP + Glyceraldehyde3-phosphate  (cytosol)
   Genes: PCC8801_1679

15. ATP:oxaloacetate carboxy-lyase (transphosphorylating), EC 4.1.1.49
   Oxaloacetate + ATP -> ADP + CO2 + Phosphoenolpyruvate  (cytosol)
   Genes: PCC8801_4042

16. 2-(alpha-Hydroxyethyl)thiamine diphosphate:lipoamide, EC 1.2.4.1
   Lipoamide + 2-Hydroxyethyl-ThPP -> TPP + S-Acetyldihydrolipoamide  (cytosol)
   Genes: PCC8801_4151 and PCC8801_2883

17. glycogen phosphorylase, EC 2.4.1.1
   5 Phosphate + Glycogen -> H2O + 5 Glucose-1-phosphate  (cytosol)
   Genes: PCC8801_2334 or PCC8801_3391

18. alpha-D-Glucose 1-phosphate 1,6-phosphomutase, EC 5.4.2.2
   Glucose-1-phosphate <-> D-glucose-6-phosphate  (cytosol)
   Genes: PCC8801_3290

Genes: PCC8801_0191, PCC8801_3930, PCC8801_2254, PCC8801_2582, PCC8801_1687, PCC8801_1527, PCC8801_3587, PCC8801_3290, PCC8801_3615, PCC8801_1679, PCC8801_4355, PCC8801_2264, PCC8801_2516, PCC8801_4151, PCC8801_2883, PCC8801_3513, PCC8801_4042, PCC8801_1231, PCC8801_2334, PCC8801_3391